Text mining of the figure suggests these Homo sapiens genes: CS, ALDH2, PDC

Caption: Expression patterns of 43 DEGs involved in PA biosynthesis and insolubilization. PA biosynthesis pathways include the chorismic acid pathway, phenylpropane pathway, flavonoid synthesis and proanthocyanidin-specific pathway. PA insolubilization refers to converting soluble PA into insoluble PA with acetaldehyde metabolism. Heatmaps depict the normalized gene expression values, which represent the mean value of three biological replicates.
Paper: Transcriptomic profiling analysis to identify genes associated with PA biosynthesis and insolubilization in the late stage of fruit development in C-PCNA persimmon. Yiru Wang, et al. Sci Rep. 2022;12:19140. PMC9646812, F4
Pathway figure: Transcriptomic profiling analysis to identify genes associated with PA biosynthesis and insolubilization in the late stage of fruit development in C-PCNA persimmon
